ifnphi2 (ZFIN:ZDB-GENE-071128-1)
Organism: Danio rerio
Type: Gene Ontology causal activity model

Annotated activities:
- ifnphi2 acts causally upstream of or within defense response to virus [PMID 19265122]